2,3,4,5,6-pentachloroaniline
Homo sapiens, Comparative Toxicogenomics Database, MeSH C027673

Interactions in context:
- 2,3,4,5,6-pentachloroaniline inhibits the reaction [Metribolone results in increased activity of AR protein] (PMID 18324785)
